chromium hexavalent ion
Oreochromis niloticus, Comparative Toxicogenomics Database, MeSH C074702

Chromium hexavalent ion affects the activity of protein:
- CAT (PMID 16581305)
